MNXR181503: alcohol dehydrogenase [NAD(P)+]

Reaction: NADH + decanal = hotrienol + NAD(+)
Not balanced or not checked.
Compounds:
- NADH (MNXM10; chebi:57945), C21H27N7O14P2, charge -2, SMILES NC(=O)C1=CN([C@@H]2O[C@H](COP(=O)([O-])OP(=O)([O-])OC[C@H]3O[C@@H](N4C=NC5=C4N=CN=C5N)[C@H](O)[C@@H]3O)[C@@H](O)[C@H]2O)C=CC1
- decanal (MNXM7260; chebi:31457), C10H20O, charge 0, SMILES CCCCCCCCCC=O
- hotrienol (MNXM56668; chebi:177384), C10H16O, charge 0, SMILES C=CC(C)(O)C/C=C/C(=C)C
- NAD(+) (MNXM8; chebi:57540), C21H26N7O14P2, charge -1, SMILES NC(=O)C1=CC=C[N+]([C@@H]2O[C@H](COP(=O)([O-])OP(=O)([O-])OC[C@H]3O[C@@H](N4C=NC5=C4N=CN=C5N)[C@H](O)[C@@H]3O)[C@@H](O)[C@H]2O)=C1
EC numbers: 1.1.1.71 (alcohol dehydrogenase [NAD(P)(+)])

The same reaction in each source database:
- ModelSEED rxn36177 (alcohol dehydrogenase [NAD(P)+]; ALCOHOL-DEHYDROGENASE-NADP+-RXN.c.metaexp.CPD-7983_CPD-8490_NAD_NADH; alcohol dehydrogenase [NAD(P)]; alcohol:NAD(P)+ oxidoreductase; aldehyde reductase (NADPH/NADH); retinal reductase): NAD + 5 H+ + hotrienol = NADH + Decanal
